# SUDHL6
Organism: Homo sapiens
Source: CSPA celltype, cell type

Members (209):
- ABCA1, ABCC1, ABCC5, ACVR2A, ADAM10, ADAM17, ADAM22, ADCY3, ALCAM, ALPL, ANO6, ANO9, APLF, APLP2, ATG9A, ATP1B1, ATP1B3, ATP6AP1, ATP6V0A1, BMPR2, BSG, BST2, BTLA, BTN2A1, CD180, CD19, CD200R1, CD22, CD27, CD37, CD38, CD40, CD46, CD47, CD48, CD53, CD55, CD58, CD59, CD63, CD70, CD72, CD74, CD79A, CD79B, CD80, CD83, CD84, CD86, CEACAM1
- CEMIP2, CLDND1, CLEC2D, CLU, CNR2, COLEC12, CSPG5, CTNS, CXCR3, CXCR5, CYBB, CYTH1, DCBLD1, ECE1, EFCAB14, EFNA4, EMB, EMP3, ENTPD1, ENTREP3, F11R, FAM234A, FCRL2, FCRL3, FCRL5, FGFR1, FGFRL1, GPR155, HLA-DPA1, HLA-DPB1, HLA-DQA1, HLA-DQB1, HLA-DQB2, HLA-DRA, HLA-DRB4, HS2ST1, ICAM1, ICAM2, ICAM3, ICAM5, ICOSLG, IFNAR1, IFNAR2, IFNGR1, IGF1R, IGHM, IGSF8, IL10RB, IL1R2, IL1RAP
- IL27RA, IL2RG, IL4R, INSR, INTS12, ITGA4, ITGB1, ITGB2, ITGB7, JAM2, JAML, LAIR1, LAMP1, LILRA1, LILRB1, LNPEP, LRRC8A, LTB, LTBP1, LY75, LY9, MERTK, MICA, MILR1, MME, MPZL1, MR1, MS4A1, NCR3LG1, NCSTN, NECTIN1, NEO1, NPTN, NRP2, NTRK2, OSTM1, PACC1, PCDH9, PCDHGC3, PDE4B, PI16, PLD3, PLD4, PLXNA1, PLXNB2, PLXNC1, PRNP, PTAFR, PTK7, PTPRC
- PTPRJ, S1PR2, SCARB1, SDK2, SEMA4A, SEMA4B, SEMA4D, SEMA7A, SGCE, SIRPA, SLAMF1, SLAMF6, SLC11A2, SLC12A2, SLC12A6, SLC19A1, SLC19A2, SLC1A4, SLC1A5, SLC22A4, SLC26A2, SLC26A6, SLC29A1, SLC29A2, SLC2A1, SLC2A5, SLC38A1, SLC39A10, SLC39A14, SLC39A6, SLC3A2, SLC43A1, SLC43A3, SLC44A2, SLC4A7, SLC6A6, SLC6A9, SLC7A1, SLC9A1, SLC9A7, SLIT3, SORL1, SPPL2B, ST14, SYPL1, TFRC, TGFB1, TGFBR2, TM2D3, TM9SF3
- TMEM106B, TMEM156, TMEM30A, TNFRSF13B, TNFRSF17, TPI1, TSPAN3, ULBP2, VNN2